# N(4)-(beta-N-acetylglucosaminyl)-L-asparaginase (gene AGA, UniProt P20933, HMDBP00895, locus 4q34.3); also called Aspartylglucosaminidase, Glycosylasparaginase, Glycosylasparaginase alpha chain, Glycosylasparaginase beta chain, N4-(N-acetyl-beta-glucosaminyl)-L-asparagine amidase

Organism: Homo sapiens
Type: enzyme
EC: 3.5.1.26
Location: Lysosome
General function: Involved in hydrolase activity
Specific function: Cleaves the GlcNAc-Asn bond which joins oligosaccharides to the peptide of asparagine-linked glycoproteins.
Domains: Asparaginase_2 (PF01112)

## Reactions
N(4)-(beta-N-acetyl-D-glucosaminyl)-L-asparagine + Water = N-Acetyl-b-glucosaminylamine + L-Aspartic acid (experimental data)

## Pathways
Lysosome (map04142); Other glycan degradation (map00511)

## Associated metabolites
N-Acetyl-b-glucosaminylamine; Water; L-Aspartic acid

## Gene Ontology
Biological process: proteolysis; protein deglycosylation; protein maturation
Cellular component: endoplasmic reticulum; lysosome
Function: catalytic activity; hydrolase activity
Molecular function: N4-(beta-N-acetylglucosaminyl)-L-asparaginase activity; peptidase activity

## References
PMID 14702039, PMID 15815621, PMID 15489334, PMID 2401370, PMID 2265705, PMID 1703489, PMID 1840528, PMID 1904874, PMID 2011603, PMID 1281977, PMID 8846222, PMID 1301945, PMID 8776587, PMID 9137882, PMID 11309371